Regulon: CcpA regulon
Species: Streptococcus mitis B6
Database: RegPrecise 3
Biological process: Global catabolite repression
Effector: Fructose-1,6-bisphosphate; HPr, phosphocarrier protein
Regulator family: LacI
Regulator locus tag: smi_0284
Regulog: CcpA - Streptococcaceae
Regulator type: Transcription factor
Size: 120 genes in 59 operons
Method: comparative genomics reconstruction; positions are relative to the first gene's start codon

Regulated operons:
Operon ackA
  Site: ATGAAAACGCTTAAAA at -90 (score 5)
  ackA (smi_0214): Acetate kinase (EC 2.7.2.1)
Operon galK-galT
  Site: AAGAAAACGATTACAC at -54 (score 4.2)
  galK (smi_0520): Galactokinase (EC 2.7.1.6)
  galT (smi_0521): Galactose-1-phosphate uridylyltransferase (EC 2.7.7.10)
Operon queA
  Site: GTGAAAACGATTTAAT at -92 (score 4.2)
  queA (smi_0713): S-adenosylmethionine:tRNA ribosyltransferase-isomerase (EC 5.-.-.-)
Operon SPy0278
  Site: AGGTAAGCCCTTACTT at -64 (score 3.9)
  SPy0278 (smi_1818): Conserved hypothetical protein
Operon shetA
  Site: ATTTAAGCGCTTTTAT at -52 (score 4.6)
  shetA (smi_1720): Exfoliative toxin A
Operon adhE
  Sites: ATGAAACTGTTTACAA at -95 (score 4.4); AATAATGCGTTATAAT at -73 (score 3.7)
  adhE (smi_0231): Alcohol dehydrogenase (EC 1.1.1.1); Acetaldehyde dehydrogenase (EC 1.2.1.10)
Operon atpE-atpB-atpF-atpH-atpA-atpG-atpD-atpC
  Site: CATTAAACGCTTTCAA at -93 (score 4.5)
  atpE (smi_1315): ATP synthase C chain (EC 3.6.3.14)
  atpB (smi_1314): ATP synthase A chain (EC 3.6.3.14)
  atpF (smi_1313): ATP synthase B chain (EC 3.6.3.14)
  atpH (smi_1312): ATP synthase delta chain (EC 3.6.3.14)
  atpA (smi_1311): ATP synthase alpha chain (EC 3.6.3.14)
  atpG (smi_1310): ATP synthase gamma chain (EC 3.6.3.14)
  atpD (smi_1309): ATP synthase beta chain (EC 3.6.3.14)
  atpC (smi_1308): ATP synthase epsilon chain (EC 3.6.3.14)
Operon scrA-scrK
  Site: ATAAAATCGCTTTCAA at -52 (score 4.8)
  scrA (smi_1615): Sucrose-specific PTS system, IIABC component (EC 2.7.1.69)
  scrK (smi_1614): Fructokinase (EC 2.7.1.4)
Operon pfk-pyk
  Site: ATGAAAACGATTTATC at -102 (score 4.1)
  pfk (smi_1004): 6-phosphofructokinase (EC 2.7.1.11)
  pyk (smi_1005): Pyruvate kinase (EC 2.7.1.40)
Operon manL-manM-manN
  Sites: ATTTAAATGTTTTCTT at -124 (score 4.2); ATGAAAACGGTTTATA at -77 (score 4.6)
  manL (smi_0274): PTS system, mannose-specific IIAB components
  manM (smi_0273): PTS system, mannose-specific IIC component (EC 2.7.1.69)
  manN (smi_0272): PTS system, mannose-specific IID component (EC 2.7.1.69)
Operon gatA-gatB-gatC
  Sites: ATTAAATCGTTTAAAG at -123 (score 4.1); TTGACAACGATTTCAT at -44 (score 4.6)
  gatA (smi_1022): PTS system, galactose-specific IIA component (EC 2.7.1.69)
  gatB (smi_1023): PTS system, galactose-specific IIB component (EC 2.7.1.69)
  gatC (smi_1024): PTS system, galactose-specific IIC component (EC 2.7.1.69)
Operon glpK-glpD-glpF
  Site: AAGAAAGCGCTTTATT at -76 (score 4.8)
  glpK (smi_2035): Glycerol kinase (EC 2.7.1.30)
  glpD (smi_2034): Alpha-glycerophosphate oxidase (EC 1.1.3.21)
  glpF (smi_2033): Glycerol uptake facilitator protein
Operon phnA
  Site: TTGATATCGGTTTTTT at -111 (score 3.9)
  phnA (smi_0673): Zn-ribbon-containing protein involved in phosphonate metabolism
Operon yjbM-ppnK-yjbO
  Site: ATGAAAGCGGATTATA at -106 (score 4.2)
  yjbM (smi_1182): GTP pyrophosphokinase (EC 2.7.6.5)
  ppnK (smi_1181): Predicted inorganic polyphosphate/ATP-NAD kinase
  yjbO (smi_1180): Similar to ribosomal large subunit pseudouridine synthase D, Bacillus subtilis YjbO type
Operon lacZ
  Site: AAGTAAACGCTTACTT at -33 (score 4.8)
  lacZ (smi_1534): Beta-galactosidase (EC 3.2.1.23)
Operon ptsG-rgfB
  Site: ATAAAAGCCTTTACAA at -103 (score 4.4)
  ptsG (smi_1404): PTS system glucose-specific EIICBA component (EC 2.7.1.69)
  rgfB (smi_1403): Exodeoxyribonuclease III (EC 3.1.11.2)
Operon fbaA
  Site: TAGAAAGGGTTTACAT at -137 (score 4.6)
  fbaA (smi_0695): Fructose-bisphosphate aldolase class II (EC 4.1.2.13)
Operon acuB
  Site: ATGTAAGCGTTTGATA at -68 (score 4.3)
  acuB (smi_1410): Acetoin utilization protein AcuB
Operon malX-malC-malD-malA
  Sites: GATAAAGCGTTTACTT at -151 (score 4); TTGCAACCGCTTTCTG at -98 (score 4.2)
  malX (smi_0133): Maltose/maltodextrin ABC transporter, substrate-binding protein
  malC (smi_0132): Maltose/maltodextrin ABC transporter, permease protein 1
  malD (smi_0131): Maltose/maltodextrin ABC transporter, permease protein 2
  malA (smi_0130): Maltodextrose utilization protein MalA
Operon ccpA
  Site: TTGAAAGTGTTTACAA at -113 (score 4.6)
  ccpA (smi_0284): Carbon catabolism global transcriptional regulator CcpA, LacI family
Operon lrgA-lrgB
  Site: TTGTATGCCCTTTCTA at -109 (score 4.1)
  lrgA (smi_0576): Antiholin-like protein LrgA
  lrgB (smi_0577): LrgA-associated membrane protein LrgB
Operon apbE
  Site: GTGAAAACGCTGACTT at -116 (score 4)
  apbE (smi_1391): Predicted thiamine biosynthesis lipoprotein
Operon glcK
  Site: CTGTAAGCATTTTCAA at -44 (score 4.3)
  glcK (smi_1478): Glucokinase (EC 2.7.1.2)
Operon msmK
  Site: TGTAAAGCGTTTTCAT at -55 (score 4.5)
  msmK (smi_1592): Multiple sugar ABC transporter, ATP-binding protein
Operon dhaK-dhaL-dhaM
  Sites: AAAAAAATGTTTTAAA at -120 (score 3.9); ATGAAAGCGAAAACAA at -41 (score 4.1)
  dhaK (smi_1051): Phosphoenolpyruvate-dihydroxyacetone phosphotransferase (EC 2.7.1.121), dihydroxyacetone binding subunit DhaK
  dhaL (smi_1052): Phosphoenolpyruvate-dihydroxyacetone phosphotransferase (EC 2.7.1.121), ADP-binding subunit DhaL
  dhaM (smi_1053): Phosphoenolpyruvate-dihydroxyacetone phosphotransferase (EC 2.7.1.121), subunit DhaM; DHA-specific IIA component
Operon raiA
  Site: ATGAAAGCGTTATAAT at -57 (score 4.7)
  raiA (smi_2056): Ribosome-associated protein Y
Operon livJ-livH-livM-livG-livF
  Site: AGGAAAACGTTATCAT at -103 (score 4.5)
  livJ (smi_1415): Branched-chain amino acid ABC transporter, substrate-binding protein
  livH (smi_1414): Branched-chain amino acid ABC transporter, permease protein 1
  livM (smi_1413): Branched-chain amino acid ABC transporter, permease protein 2
  livG (smi_1412): Branched-chain amino acid ABC transporter, ATP-binding protein 1
  livF (smi_1411): Branched-chain amino acid ABC transporter, ATP-binding protein 2
Operon malM-malP
  Site: TTAAAACCGCTTGCAT at -107 (score 4.3)
  malM (smi_0134): 4-alpha-glucanotransferase (amylomaltase) (EC 2.4.1.25)
  malP (smi_0135): Maltodextrin phosphorylase (EC 2.4.1.1)
Operon pgm
  Site: ATGTAAACGATTAAAA at -40 (score 4.5)
  pgm (smi_1173): Phosphoglucomutase (EC 5.4.2.2)
Operon adhB1
  Site: TGGAAAAGGCTTTCTT at -130 (score 4.1)
  adhB1 (smi_0275): Alcohol dehydrogenase (EC 1.1.1.1)
Operon bgaC-agaB-agaC-agaD-agaE
  Site: ATGAAAGCGTAAACTT at -37 (score 4.3)
  bgaC (smi_0079): Beta-galactosidase (EC 3.2.1.23)
  agaB (smi_0080): Predicted galactosamine-specific PTS, EIIB component (EC 2.7.1.69)
  agaC (smi_0081): Predicted galactosamine-specific PTS, EIIC component (EC 2.7.1.69)
  agaD (smi_0082): Predicted galactosamine-specific PTS, EIID component (EC 2.7.1.69)
  agaE (smi_0083): Predicted galactosamine-specific PTS, EIIA component (EC 2.7.1.69)
Operon pfl
  Site: TTGAAATCGGTTACTG at -82 (score 4.2)
  pfl (smi_1815): Pyruvate formate-lyase (EC 2.3.1.54)
Operon yjbK
  Site: TATAATCCGCTTTCAT at -38 (score 4.2)
  yjbK (smi_1183): Adenylate cyclase
Operon hcaR
  Site: ATGAAAGGGGTAACAA at -16 (score 4.1)
  hcaR (smi_2036): Predicted NADH peroxidase transcriptional regulator
Operon scrB-scrR
  Site: TTAAAAGGGTTTTATT at -176 (score 4)
  scrB (smi_1616): Sucrose-6-phosphate hydrolase (EC 3.2.1.26)
  scrR (smi_1617): Sucrose operon repressor ScrR, LacI family
Operon glgB-glgC-glgD-glgA
  Site: TAGAAAACGCTTACAG at -30 (score 4.8)
  glgB (smi_1166): 1,4-alpha-glucan (glycogen) branching enzyme, GH-13-type (EC 2.4.1.18)
  glgC (smi_1165): Glucose-1-phosphate adenylyltransferase (EC 2.7.7.27)
  glgD (smi_1164): Glucose-1-phosphate adenylyltransferase (EC 2.7.7.27)
  glgA (smi_1163): Glycogen synthase, ADP-glucose transglucosylase (EC 2.4.1.21)
Operon glpF2
  Site: ATAAAACCGCTTTCTC at -104 (score 4)
  glpF2 (smi_1347): Glycerol uptake facilitator protein
Operon ptsH-ptsI
  Site: TATAAATCGTTTTTAA at -196 (score 4.2)
  ptsH (smi_1045): Phosphotransferase system, HPr-related protein
  ptsI (smi_1046): Phosphoenolpyruvate-protein kinase, PTS system component (EC 2.7.3.9)
Operon pgi
  Site: AAGTAAGCGTTATGAT at -44 (score 4)
  pgi (smi_0157): Glucose-6-phosphate isomerase (EC 5.3.1.9)
Operon pflA
  Site: TATAAAACGTTTTCAA at -29 (score 4.9)
  pflA (smi_0304): Pyruvate formate-lyase activating enzyme (EC 1.97.1.4)
Operon hexA
  Site: AGTTAAGCGCTTTCTT at -50 (score 4.3)
  hexA (smi_0345): Endo-beta-N-acetylglucosaminidase (EC 3.2.1.96)
Operon naoX
  Site: TTGTAAACGCTAACAG at -67 (score 4.4)
  naoX (smi_1390): Predicted NADH oxidase
Operon adh
  Site: TTGAAAAGGCTTACAA at -59 (score 4.7)
  adh (smi_0203): Alcohol dehydrogenase, Zn-dependent (EC 1.1.1.1)
Operon pepX
  Site: TTTTATGCGTTTTAAT at -4 (score 4.1)
  pepX (smi_1001): Xaa-Pro dipeptidyl-peptidase
Operon galR
  Site: GTGTAATCGTTTTCTT at -125 (score 4.2)
  galR (smi_0519): Galactose utilization transcriptional regulator GalR, LacI family
Operon sgaT-sgaB-sgaC-sgaH-sgaU-sgaE
  Site: TTGTTTACGCTTTCAA at -60 (score 4.4)
  sgaT (smi_0219): Ascorbate-specific PTS system, IIC component
  sgaB (smi_0220): Ascorbate-specific PTS system, IIB component (EC 2.7.1.69)
  sgaC (smi_0221): Ascorbate-specific PTS system, IIA component (EC 2.7.1.-)
  sgaH (smi_0222): 3-keto-L-gulonate 6-phosphate decarboxylase (EC 4.1.1.85)
  sgaU (smi_0223): L-xylulose 5-phosphate 3-epimerase (EC 5.1.3.-)
  sgaE (smi_0224): L-ribulose-5-phosphate 4-epimerase (EC 5.1.3.4)
Operon nanR-nanE-nanA2-nanT-yjgK-yjhC-nanK
  Site: ATGTAAACGTTTACTT at -32 (score 5)
  nanR (smi_0792): Sialic acid utilization transcriptional regulator NanR, RpiR family
  nanE (smi_0793): N-acetylmannosamine-6-phosphate 2-epimerase (EC 5.1.3.9)
  nanA2 (smi_0794): N-acetylneuraminate lyase (EC 4.1.3.3)
  nanT (smi_0795): Predicted sialic acid transporter
  yjgK (smi_0796): Conserved hypothetical protein
  yjhC (smi_0797): Predicted oxidoreductase (EC 1.1.1.-)
  nanK (smi_0798): N-acetylmannosamine kinase (EC 2.7.1.60)
Operon nanA-nanK
  Site: TTGAAAGCGTTTTTTA at -88 (score 4.8)
  nanA (smi_0608): N-acetylneuraminate lyase (EC 4.1.3.3)
  nanK (smi_0609): N-acetylmannosamine kinase (EC 2.7.1.60)
Operon nanU-nanV-nanW-yjgK-SPy0256
  Site: ATGAAAACGTATACAA at -70 (score 4.8)
  nanU (smi_0603): N-acetylneuraminate ABC transporter, substrate-binding protein
  nanV (smi_0604): N-acetylneuraminate ABC transporter, permease protein 1
  nanW (smi_0605): N-acetylneuraminate ABC transporter, permease protein 2
  yjgK (smi_0606): Conserved hypothetical protein
  SPy0256 (smi_0607): Conserved hypothetical protein
Operon nanE
  Site: TTGAAAGCGCTTCATA at -63 (score 4.5)
  nanE (smi_0602): N-acetylmannosamine-6-phosphate 2-epimerase (EC 5.1.3.9)
Operon eno
  Site: AAGAAAGCGATTACTT at -124 (score 4.7)
  eno (smi_1159): Enolase (EC 4.2.1.11)
Operon yuel
  Site: AAGTAATCGCTTTCTT at -55 (score 4.7)
  yuel (smi_1160): Conserved hypothetical protein
Operon lctO
  Site: AAGCAAACGCTTACTT at -33 (score 4.5)
  lctO (smi_1435): Lactate 2-monooxygenase (EC 1.13.12.4)
Operon yrhG
  Site: CGGAAAACGCTTCCTA at -68 (score 3.9)
  yrhG (smi_1009): Predicted permease
Operon natA-natB
  Site: TTGTAAAGGCTATCAA at -56 (score 4.3)
  natA (smi_1800): Na+ export ABC transporter, ATP-binding protein
  natB (smi_1799): Na+ export ABC transporter, permease protein
Operon pulA
  Site: GAGAAAACGCTTGCAT at -70 (score 4.2)
  pulA (smi_1848): Pullulanase (EC 3.2.1.41)
Operon lacT-lacF-lacE-lacG
  Site: tcGtAAGgGtTTaCAA at -181 (score 3.9)
  lacT (smi_1036): Predicted transcription antiterminator LacT, BglG family
  lacF (smi_1037): Lactose-specific PTS system, IIA component (EC 2.7.1.69)
  lacE (smi_1038): Lactose-specific PTS system, IIBC component (EC 2.7.1.69)
  lacG (smi_1039): 6-phospho-beta-galactosidase (EC 3.2.1.85)
Operon msmX-msmY-msmZ
  Site: ATGTAATCGTTATCAA at -69 (score 4.6)
  msmX (smi_1995): Multiple sugar ABC transporter, membrane-spanning permease protein MsmF
  msmY (smi_1994): Multiple sugar ABC transporter, membrane-spanning permease protein MsmG
  msmZ (smi_1993): Multiple sugar ABC transporter, substrate-binding protein
Operon coaA
  Site: AAGAAACCGCTTTATT at -64 (score 4.5)
  coaA (smi_0883): Pantothenate kinase (EC 2.7.1.33)
